RAB37 (Homo sapiens): relations recorded in PhosphoSitePlus

RAB37 has its phosphorylation controlled by PRKCA [PMID 29312551].